# Carbamate muscle relaxant
KEGG drug group DG01973

## Class
* Musculo-skeletal system agent
* DG02029  Muscle relaxant
* DG01974  Centrally acting muscle relaxant

## Members
* D01824  Phenprobamate (JAN/INN)
* D00768  Carisoprodol (JAN/USP/INN)  <US>
* D00402  Methocarbamol (JAN/USP/INN)  <JP/US>
* D07274  Styramate (INN)
* D07275  Febarbamate (INN)
* D00770  Chlorphenesin carbamate (JP18/USAN)  <JP>
* D04777  Lorbamate (USAN/INN)
